Targeted Metabolomics Provide Chemotaxonomic Insights of Medicago ruthenica, with Coupled Transcriptomics Elucidating the Mechanism Underlying Floral Coloration
Targeted Metabolomics Provide Chemotaxonomic Insights of Medicago ruthenica, with Coupled Transcriptomics Elucidating the Mechanism Underlying Floral Coloration. Lin Zhu, et al. Plants (Basel). 2022 Sep;11(18):2408. PMC9505912, F7

Model representing the anthocyanin synthesis process in the M. ruthenica species. In this study, PFMs served as the control group. The referred model for a better understanding of the formation of the pale-yellow M. ruthenica flower was drawn using Adobe Illustrator 2019. ER represents the endoplasmic reticulum. The crucial candidate gene IDs are indicated at the side of related enzymes. Blue-colored grids indicate the downregulated genes, and red-colored grids indicate upregulated genes. The arrow refers to the steps of the anthocyanin biosynthesis pathway (ABP). CHS, CHI, F3H, and F3′H were upstream genes involved in the ABP. DFR, ANS, and UFGT were downstream genes involved in the ABP. Briefly, the low expression level of 4 CHS, 2 CHI, 3 F3H, 2 F3′H, 4 DFR, 2 ANS, and 2 UFGT might disrupt the anthocyanin synthesis, leading to the formation of the pale-yellow petals seen in YFM. UFGT catalyzes the last step of the ABP, the UFGT enzyme glycolyzed anthocyanidin into anthocyanin by adding sugar moieties, thereby increasing the hydrophilicity and stability of anthocyanin.
